Leptin and adiponectin
Organism: Homo sapiens. WikiPathways WP3934.
This pathway was inferred from Mus musculus pathway "Leptin and adiponectin", WP683 revision 71946, with a 100.0% conversion rate.
Classified as: glucose metabolism disease; adiponectin signaling pathway; leptin system pathway

Proposed mechanism by which leptin and adiponectin stimulate fatty acid oxidation. Adapted from fig 1 in Dyck et al..


Proteins on this pathway have targeted assays available via the CPTAC Assay Portal.

Interactions:
- LEP leads to LEPR
- LEPR leads to PRKAA1:PRKAB1:PRKAG1 complex
- PRKAA1:PRKAB1:PRKAG1 complex inhibits ACACA
- ADIPOQ leads to ADIPOR1
- ADIPOQ leads to ADIPOR2
- ADIPOR1 leads to PRKAA1:PRKAB1:PRKAG1 complex
- ADIPOR2 leads to PRKAA1:PRKAB1:PRKAG1 complex
- Acetyl-CoA leads to Malonyl-CoA (catalysed by ACACA)
- Malonyl-CoA inhibits CPT1A [mitochondrion]
- Fatty acid leads to Fatty acid [mitochondrion] (catalysed by CPT1A [mitochondrion]; dashed line)
- Fatty acid [mitochondrion] leads to beta-oxidation [mitochondrion]

Genes and proteins (10): ADIPOR1, PRKAA1, PRKAB1, LEP, ADIPOR2, ACACA, PRKAG1, LEPR, CPT1A, ADIPOQ

Metabolites: Fatty acid (CHEBI:35366), Acetyl-CoA (CHEBI:15351), Malonyl-CoA (CHEBI:15531)

Diagram labels: Mitochondrion
References:
- Dyck DJ et al. (2006) The role of adipokines as regulators of skeletal muscle fatty acid metabolism and insulin sensitivity. Acta Physiol (Oxf). PMID 16497175